Ctdsp1 (MGI:MGI:2654470)
Organism: Mus musculus
Type: Gene Ontology causal activity model

Annotated activities:
- Ctdsp1 acts causally upstream of or within negative regulation of neurogenesis [PMID 17403776]
- Ctdsp1 acts causally upstream of or within negative regulation of protein phosphorylation (input Rb1) [PMID 22210897]
- Ctdsp1 acts causally upstream of or within negative regulation of G1/S transition of mitotic cell cycle [PMID 22210897]
- Ctdsp1 acts causally upstream of or within negative regulation of neuron differentiation [PMID 17403776]